Organisms with evidence: Aromatoleum aromaticum EbN1
Source: MetaCyc
The source copy stores no step order; order and directions below are inferred from shared metabolites.

Steps:
1. 1-ethyl-4-hydroxybenzene + H2O + an oxidized unknown electron carrier => S-1-(4-hydroxyphenyl)-ethanol + a reduced unknown electron carrier (EC 1.17.99.-)
   enzyme: p-ethylphenol methylhydroxylase [Aromatoleum aromaticum], encoded by pchC (Q5P8T3) + pchF (Q5P8T2)
2. S-1-(4-hydroxyphenyl)-ethanol + NAD+ => 4-hydroxyacetophenone + NADH + H+ (EC 1.1.1.-)
   enzyme: S-1-(4-hydroxyphenyl)-ethanol dehydrogenase [Aromatoleum aromaticum], encoded by ebA309 (Q5P8S6)
   enzyme: cyclohexanol dehydrogenase [Aromatoleum aromaticum], encoded by chnA (Q5P8S7)
3. 4-hydroxyacetophenone + CO2 + ATP + 2 H2O => 3 H+ + 4-hydroxybenzoyl-acetate + AMP + 2 phosphate
   enzyme: 4-hydroxyacetophenone carboxylase [Aromatoleum aromaticum], encoded by xccA (Q5P8S3) + xccB (Q5P8S1) + xccC (Q5P8S2)
4. 4-hydroxybenzoyl-acetate + coenzyme A + ATP => 3-(4-hydroxyphenyl)-3-oxo-propanoyl-CoA + AMP + diphosphate
   enzyme: 4-hydroxybenzoyl-acetyl-CoA synthetase [Aromatoleum aromaticum], encoded by acsA (Q5P8R9)
5. 3-(4-hydroxyphenyl)-3-oxo-propanoyl-CoA + coenzyme A => 4-hydroxybenzoyl-CoA + acetyl-CoA (EC 2.3.1.16)
   enzyme: 3-oxoacyl CoA thiolase [Saccharomyces cerevisiae], encoded by POT1 (YIL160C)
   enzyme: 3-(4-hydroxyphenyl)-3-oxo-propanoyl-CoA thiolase [Aromatoleum aromaticum], encoded by tioL (Q5P8S8)
   enzyme: 3-ketoacyl-CoA thiolase, peroxisomal [Homo sapiens], encoded by ACAA1 (P09110); located in peroxisome
6. 4-hydroxybenzoyl-CoA + a reduced 2[4Fe-4s] ferredoxin + 2 H+ => benzoyl-CoA + an oxidized 2[4Fe-4s] ferredoxin + H2O (EC 1.1.7.1)
   enzyme: 4-hydroxybenzoyl-CoA reductase [Rhodopseudomonas palustris], encoded by hbaD (G3XCQ8) + hbaC (Q6NC04) + hbaB (G3XCP9)
   enzyme: 4-hydroxybenzoyl-CoA reductase [Aromatoleum aromaticum], encoded by hcrA (Q5P3F3) + hcrB (Q5P3F4) + hcrC (Q5P3F2)
   enzyme: 4-hydroxybenzoyl-CoA reductase [Thauera aromatica], encoded by hcrA (O33819) + hcrB (O33820) + hcrC (O33818); inhibited by cyanide, dithionite

Genes (17): pchC, pchF, ebA309, chnA, xccA, xccB, xccC, acsA, POT1, tioL, ACAA1, hbaD, hbaC, hbaB, hcrA, hcrB, hcrC

The pathway described above is: 4-ethylphenol degradation (anaerobic)

Identifier: PWY-6080
Pathway class: Phenolic Compound Degradation
Expected taxonomic range: Bacteria
Key reactions: p-ethylphenol methylhydroxylase
References: PMID 18539747

Summary:
The denitrifying bacterium Aromatoleum aromaticum EbN1 can utilize 1-ethyl-4-hydroxybenzene under anoxic conditions. A degradation pathway similar to the ethylbenzene degradation pathway found in this bacterium (see ethylbenzene degradation (anaerobic)) has been suggested [PMID 18539747].

The pathway starts with an initial hydroxylation of 1-ethyl-4-hydroxybenzene to S-1-(4-hydroxyphenyl)-ethanol, followed by dehydrogenation to 4-hydroxyacetophenone. These intermediates have been confirmed. The later steps in the pathway have not been verified biochemically, but are predicted to include carboxylation and thiolytic cleavage yielding 4-hydroxybenzoyl-CoA, which is channeled into the central anaerobic benzoyl-CoA pathway (see benzoyl-CoA degradation II (anaerobic)).

Formation of 4-hydroxyacetophenone, as well as intermediates of the benzoyl-CoA degradation pathway were confirmed by gas chromatographic-mass spectrometric analysis.

The enzymes involved in the pathway are believed to be encoded in a single large operon ( approximately 15 kb). Among them are a p-cresol methylhydroxylase-like protein (encoded by pchC and pchF), proposed to be a p-ethylphenol methylhydroxylase, two predicted alcohol dehydrogenases (encoded by chnA and ebA309), a biotin-dependent carboxylase (encoded by xccA, xccB and xccC), an acetoacetyl-CoA synthetase-like protein ( acsA) and a thiolase ( tioL).

None of these enzymes has been verified biochemically at the moment. However, expression of these proteins was shown to be upregulated in cells adapted to anaerobic growth with 1-ethyl-4-hydroxybenzene and 4-hydroxyacetophenone [PMID 18539747].
